L-methionine biosynthesis via salvage pathway in Xanthomonas oryzae pv. oryzae (strain PXO99A)

Class: Amino-acid biosynthesis

Sub-pathway: L-methionine from S-methyl-5-thio-alpha-D-ribose 1-phosphate
Step 1 of 6: Methylthioribose-1-phosphate isomerase, gene mtnA (PXO_00735), UniProt B2SIW1, EC 5.3.1.23
  5-(methylsulfanyl)-alpha-D-ribose 1-phosphate = 5-(methylsulfanyl)-D-ribulose 1-phosphate [RHEA:19989]
  Evidence for the pathway: by sequence model
Step 2 of 6: Methylthioribulose-1-phosphate dehydratase, gene mtnB1 (PXO_00848), UniProt B2SM82, EC 4.2.1.109
  5-(methylsulfanyl)-D-ribulose 1-phosphate = 5-methylsulfanyl-2,3-dioxopentyl phosphate + H2O [RHEA:15549]
  Cofactors: Zn(2+)
  Function: Catalyzes the dehydration of methylthioribulose-1-phosphate (MTRu-1-P) into 2,3-diketo-5-methylthiopentyl-1-phosphate (DK-MTP-1-P).
  Evidence for the pathway: by sequence model
Step 3 of 6: Enolase-phosphatase E1, gene mtnC1 (PXO_00846), UniProt B2SM84, EC 3.1.3.77
  5-methylsulfanyl-2,3-dioxopentyl phosphate + H2O = 1,2-dihydroxy-5-(methylsulfanyl)pent-1-en-3-one + phosphate [RHEA:21700]
  Cofactors: Mg(2+)
  Function: Bifunctional enzyme that catalyzes the enolization of 2,3-diketo-5-methylthiopentyl-1-phosphate (DK-MTP-1-P) into the intermediate 2-hydroxy-3-keto-5-methylthiopentenyl-1-phosphate (HK-MTPenyl-1-P), which is then dephosphorylated to form the acireductone 1,2-dihydroxy-3-keto-5-methylthiopentene (DHK-MTPene).
  Evidence for the pathway: by sequence model
Step 4 of 6: Enolase-phosphatase E1, gene mtnC1 (PXO_00846), UniProt B2SM84, EC 3.1.3.77
  5-methylsulfanyl-2,3-dioxopentyl phosphate + H2O = 1,2-dihydroxy-5-(methylsulfanyl)pent-1-en-3-one + phosphate [RHEA:21700]
  Cofactors: Mg(2+)
  Evidence for the pathway: by sequence model
Step 5 of 6: Acireductone dioxygenase, gene mtnD1 (PXO_00847), UniProt B2SM83, EC 1.13.11.54, 1.13.11.53
  1,2-dihydroxy-5-(methylsulfanyl)pent-1-en-3-one + O2 = 3-(methylsulfanyl)propanoate + CO + formate + 2 H(+) [RHEA:14161]
  1,2-dihydroxy-5-(methylsulfanyl)pent-1-en-3-one + O2 = 4-methylsulfanyl-2-oxobutanoate + formate + 2 H(+) [RHEA:24504]
  Cofactors: Fe(2+), Ni(2+)
  Function: Catalyzes 2 different reactions between oxygen and the acireductone 1,2-dihydroxy-3-keto-5-methylthiopentene (DHK-MTPene) depending upon the metal bound in the active site. Fe-containing acireductone dioxygenase (Fe-ARD) produces formate and 2-keto-4-methylthiobutyrate (KMTB), the alpha-ketoacid precursor of methionine in the methionine recycle pathway. Ni-containing acireductone dioxygenase (Ni-ARD) produces methylthiopropionate, carbon monoxide and formate, and does not lie on the methionine recycle pathway.
  Evidence for the pathway: by sequence model
